Ube2d2a (MGI:MGI:1930715)
GO-CAM causal activity model. Organism: Mus musculus.

Annotated activities:
- Ube2d2a has protein binding; input Nedd4 [physical interaction: PMID 9182527]
- Ube2d2a has protein binding; input Ube3a [physical interaction: PMID 9182527]
- Ube2d2a has ubiquitin conjugating enzyme activity [sequence orthology: GO_REF:0000008]
Other statements:
- Ube2d2a (part of protein-containing complex) [sequence orthology: PMID 22797923]